Gpr1
Organism: Mus musculus

Ligands in cell-cell communication lists:
1. Rarres2 (Retinoic acid receptor responder protein 2): listed by Baccin 2020, NicheNet v1; ecm ligand; curators' verdict: correct; PMID 18165312, 23396314
2. Gpha2 (Glycoprotein hormone alpha-2): listed by NicheNet v1; predicted